Viral genome induced IFN production pathway via RIG-I and interacting DUBs
Regulatory interplay between deubiquitinating enzymes and cytokines. Bean Woo, et al. Cytokine Growth Factor Rev. 2019 Aug;48:40-51. PMC7108389, Fig. 2

Viral genome induced IFN production pathway via RIG-I and interacting DUBs. Upon sensing viral dsRNA, RIG-I and MDA5 activate an IFN production cascade. The name and the effects of DUBs identified in IFN related studies are mapped to show the mechanism of their action.

Possible Homo sapiens genes, matched automatically to the figure's text: USP15, USP25, USP21, USP3, CYLD, USP4, PLP2, MAVS, CGAS, USP20, USP18, TRAF3, TBK1, IRF3, IRF7
